Pathway figure: MAP kinase signaling and AKT/PI3K pathway
Paper: PTMScan Direct: Identification and Quantification of Peptides from Critical Signaling Proteins by Immunoaffinity Enrichment Coupled with LC-MS/MS. Matthew P. Stokes, et al. Mol Cell Proteomics. 2012 May;11(5):187-201. PMC3418847, Fig. 2
Automatic matches of the figure's words to Homo sapiens gene names (unchecked): WNT2B, PIK3CB, WNT3, PIK3R3, WNT16, WNT4, WNT1, WNT5A, WNT2, AKT3, NFKB1, WNT11, PIK3CG, WNT5B, AKT2, WNT10B, PIK3CD, PIK3CA, WNT9A, WNT6, PIK3R5, PIK3R4, AKT1, WNT8B, WNT9B, PIK3R6, WNT7A, WNT7B, WNT8A, WNT3A, WNT10A

Caption: PTMScan Direct: Multipathway targets. Examples of signaling pathways targeted by the PTMScan Direct: Multipathway reagent are shown at the top. Two pathways, MAP kinase signaling and AKT/PI3K pathway, are shown in detail as examples of pathway coverage by the reagent. The reagent targets proteins highlighted in purple. A list of phosphorylation sites from the targeted proteins is provided in supplemental Table S1.
